mgst1.1 (ZFIN:ZDB-GENE-041010-30)
Organism: Danio rerio
Type: Gene Ontology causal activity model

Annotated activities:
- mgst1.1 acts causally upstream of or within hematopoietic progenitor cell differentiation [PMID 29702404]
- mgst1.1 acts causally upstream of or within hemopoiesis [PMID 29702404]